The Hybrid Pyridine-Pyridone Foldamer Channel (HPPFC) Family (TC 1.D.179)
============================================================

Transporter Classification Database family. Class 1: Channels/Pores; subclass 1.D: Non-Ribosomally Synthesized Channels.

The Hybrid Pyridine-Pyridone Foldamer Channel (HPPFC) Family Completely abiotic channel systems that concurrently reproduce high selectivity and high permeation rates of natural protein channels are rare. Shen et al. 2022 provided one such biomimetic channel system, i.e., a family of helically folded hybrid amide foldamers, serving as artificial proton channels that mimic key transport features of the exceptionally selective Matrix-2 (M2) proton channel. Possessing an angstrom-scale tubular pore of 3 Å across, these artificial channels transport protons at a rate 22% and 10 times faster than gramicidin A and M2 channels, respectively, with high rejection of water and exceptionally high selectivity factors of 167.6, 122.7 and 81.5 over Cl-, Na+, and K+ ions. The authors proposed a proton transport mechanism where a proton may create its own channel spanning water chain from two or more short water chains to facilitate its own transmembrane flux (Shen et al. 2022).